Biophysical Approaches for Oral Wound Healing: Emphasis on Photobiomodulation
Biophysical Approaches for Oral Wound Healing: Emphasis on Photobiomodulation. Imran Khan, et al. Adv Wound Care (New Rochelle). 2015 Dec 1;4(12):724-737. PMC4651023, F4

Mechanisms of photobiomodulation (PBM). Interaction of light and biological tissues leads to generation of transient and extremely reactive chemical intermediates, reactive oxygen species (ROS), in both extracellular and intracellular compartments. These ROS can react rapidly with various components inducing potent cellular responses. Among the best characterized pathways, intracellular photoabsorption by cytochrome C oxidase disrupts mitochondrial function, resulting in increased ATP synthesis and nitric oxide (NO) release. A recently elucidated extracellular pathway noted generation of ROS-mediated activation of transforming growth factor-β1 (TGF-β1) following PBM therapy. Both intracellular and extracellular pathways induce specific signal transduction pathways that recruit transcription factors leading to a concerted gene expression contributing to therapeutic PBM effects on wound healing.

Text mining of the figure suggests these Homo sapiens genes: RELA, JUN, FOS, SMAD4
